TGFB1
Type: protein
Organism: Homo sapiens
Identifier: P01137
Protein name: Transforming growth factor beta-1 proprotein

Curated causal relations that act on it:
1. Activated PSC (phenotype) up-regulates the quantity of TGFB1.
  Evidence (PMID 38540204; Homo sapiens, pancreas): Resident fibroblasts, especially PSC, have the ability to transdifferentiate from a "quiescent" retinoid/lipid storing phenotype in the normal pancreas to an "activated" α-smooth muscle-actin-producing myofibroblastic phenotype through tumor-derived stimuli such as cytokines (interleukin(IL)-1, IL-6, and IL-8 and tumor necrosis factor (TNF)-α), growth factors (platelet-derived growth factor (PDGF) and tumor growth factor (TGF)-β), and reactive oxygen species [33]. Activated PSCs can, in turn, produce autocrine factors such as PDGF, TGF-β, and cytokines, which may contribute to a looping mechanism promoting a desmoplastic reaction
2. ITGB8 (Integrin beta-8) up-regulates TGFB1 (indirect).
  Evidence (PMID 11970960; Homo sapiens, brain): Integrin _v_8-mediated tgf_ activation is also required to regulate neurovascular homeostasis in the adult brain
3. Phagocytosis (phenotype) up-regulates the quantity of TGFB1 (indirect).
  Evidence (PMID 22933625; macrophage): Furthermore, phagocytosis of apoptotic neutrophils by M1 macrophages increased production of the Th2 cytokine TGFβ by the macrophages, while reducing expression of the Th1 cytokines IL-1β and TNF-α, reflecting a shift toward an M2 phenotype
4. Av/b1 integrin (complex: ITGB1, ITGAV) up-regulates the activity of TGFB1 by binding.
  Evidence (PMID 21900405; Homo sapiens): TGF-β ACTIVATION BY RGD-BINDING INTEGRINS. Particularly strong evidence indicates that the integrins αvβ6 and αvβ8 are physiologically direct activators of TGF-β1 and TGF-β3. Activation requires the cytoplasmic domain of β6 and a functional actin cytoskeleton, suggesting that force generated by the actin cytoskeleton and transmitted via αvβ6 to LAP is required for activation.
5. Av/b3 integrin (complex: ITGB3, ITGAV) up-regulates the activity of TGFB1 by binding.
  Evidence (PMID 21900405; Homo sapiens): TGF-β ACTIVATION BY RGD-BINDING INTEGRINS. Particularly strong evidence indicates that the integrins αvβ6 and αvβ8 are physiologically direct activators of TGF-β1 and TGF-β3. Activation requires the cytoplasmic domain of β6 and a functional actin cytoskeleton, suggesting that force generated by the actin cytoskeleton and transmitted via αvβ6 to LAP is required for activation.
6. Av/b5 integrin (complex: ITGAV, ITGB5) up-regulates the activity of TGFB1 by binding.
  Evidence (PMID 21900405; Homo sapiens): TGF-β ACTIVATION BY RGD-BINDING INTEGRINS. Particularly strong evidence indicates that the integrins αvβ6 and αvβ8 are physiologically direct activators of TGF-β1 and TGF-β3. Activation requires the cytoplasmic domain of β6 and a functional actin cytoskeleton, suggesting that force generated by the actin cytoskeleton and transmitted via αvβ6 to LAP is required for activation.
7. Av/b6 integrin (complex: ITGAV, ITGB6) up-regulates the activity of TGFB1 by binding.
  Evidence (PMID 21900405; Homo sapiens): TGF-β ACTIVATION BY RGD-BINDING INTEGRINS. Particularly strong evidence indicates that the integrins αvβ6 and αvβ8 are physiologically direct activators of TGF-β1 and TGF-β3. Activation requires the cytoplasmic domain of β6 and a functional actin cytoskeleton, suggesting that force generated by the actin cytoskeleton and transmitted via αvβ6 to LAP is required for activation.
8. Av/b8 integrin (complex: ITGAV, ITGB8) up-regulates the activity of TGFB1 by binding.
  Evidence (PMID 21900405; Homo sapiens): TGF-β ACTIVATION BY RGD-BINDING INTEGRINS. Particularly strong evidence indicates that the integrins αvβ6 and αvβ8 are physiologically direct activators of TGF-β1 and TGF-β3. Activation requires the cytoplasmic domain of β6 and a functional actin cytoskeleton, suggesting that force generated by the actin cytoskeleton and transmitted via αvβ6 to LAP is required for activation.
9. FBN1 (Fibrillin-1) up-regulates the quantity of TGFB1 by binding.
  Evidence (PMID 17242066; Homo sapiens; Regulation of localization): We have discovered that fibrillin-1, which forms extracellular microfibrils, can regulate the bioavailability of transforming growth factor (TGF) beta1, a powerful cytokine that modulates cell survival and phenotype. Altered TGFbeta signaling is a major contributor to the pathology of Marfan syndrome (MFS) and related diseases. In the presence of cell layer extracellular matrix, a fibrillin-1 sequence encoded by exons 44-49 releases endogenous TGFbeta1, thereby stimulating TGFbeta receptor-mediated Smad2 signaling.
10. LTBP1 (Latent-transforming growth factor beta-binding protein 1) up-regulates the activity of TGFB1 by binding.
  Evidence (PMID 8432736; Homo sapiens, BAEC cell): Together these data form strong support for the hypothesis that the LTBP plays an essential role in the activation of latent TGF-b in heterotypic cultures.
11. TGFB1 (Transforming growth factor beta-1 proprotein) up-regulates the activity of TGFB1 by binding.
  Evidence (PMID 16885528; Homo sapiens): The active form of TGF-beta is a dimer stabilized by hydrophobic interactions and usually further strengthened by an intersubunit disulfide bridge.
12. MMP2 (72 kDa type IV collagenase) up-regulates TGFB1 by cleavage.
  Evidence (PMID 10652271; Homo sapiens): We also demonstrate that mmp-9, as well as its relative, mmp-2, cleave latent transforming growth factor-beta (tgf-beta), which constitutes a novel mechanism of tgf-beta activation
13. MMP9 (Matrix metalloproteinase-9) up-regulates TGFB1 by cleavage.
  Evidence (PMID 10652271; Homo sapiens): We also demonstrate that mmp-9, as well as its relative, mmp-2, cleave latent transforming growth factor-_ (tgf-_), which constitutes a novel mechanism of tgf-_ activation.
14. BRAF (Serine/threonine-protein kinase B-raf) up-regulates the quantity of TGFB1 by relocalization (indirect).
  Evidence (PMID 19861538; Homo sapiens): The BRAFV600E oncogene induces transforming growth factor beta secretion leading to sodium iodide symporter repression and increased malignancy in thyroid cancer. BRAF induces TGFβ secretion leading to NIS repression in a MEK-ERK–independent manner but cooperating with the MEK-ERK pathway to induce strong tumor invasion, two major traits acquired during PTC progression.
15. FGF2 (Fibroblast growth factor 2) increases the expression of TGFB1 by transcriptional regulation (indirect).
  Evidence (PMID 15780951; Homo sapiens): Fgf-2 and fgf-9 increased expression of other osteogenic factors bmp-2 and tgf-beta1, and endogenous fgf/ fgfr signaling is a positive upstream regulator of the bmp-2 gene in calvarial osteoblasts
16. FGF9 (Fibroblast growth factor 9) increases the expression of TGFB1 by transcriptional regulation (indirect).
  Evidence (PMID 15780951; Homo sapiens; FGF-2 and FGF-9 increased expression of other??osteogenic??factors??BMP-2??and TGFbeta-1): Fgf-2 and fgf-9 increased expression of other osteogenic factors bmp-2 and tgf-beta1, and endogenous fgf/fgfr signaling is a positive upstream regulator of the bmp-2 gene in calvarial osteoblasts
  Evidence (PMID 22298955; Homo sapiens; FGF-2 and FGF-9 increased expression of other??osteogenic??factors??BMP-2??and TGFbeta-1): Fgf-2 and fgf-9 increased expression of other osteogenic factors bmp-2 and tgf-beta1, and endogenous fgf/fgfr signaling is a positive upstream regulator of the bmp-2 gene in calvarial osteoblasts
17. GGCX (Vitamin K-dependent gamma-carboxylase) increases the expression of TGFB1 by transcriptional regulation (indirect).
  Evidence (PMID 31539109; Rattus norvegicus): GGCX can regulate osteoporosis via promoting the TGFβ/smad signaling pathway, facilitating BMSCs osteogenic differentiation, and inhibiting BMSCs adipogenic differentiation. The transfection of pcDNA-GGCX plasmid significantly promoted BMSC cell proliferation, increased calcified nodule formation, inhibited adipogenic differentiation, enhanced ALP activity, elevated RUNX2, and OPN mRNA expressions, and upregulated TGFβ1, Smad2, and Smad7 expressions (p < 0.05).
18. JUN (Transcription factor Jun) increases the expression of TGFB1 by transcriptional regulation.
  Evidence (PMID 23936544; Mus musculus): MAPKs have cis-acting regulatory elements in the mouse-TGF promoter region, which respond to various transcription factors, including specificity protein-1 and activating protein 1. Thus, it is possible that apoptotic cell-induced TGF-beta mRNA expression is mediated through activation of these transcription factors via MAPK signaling. Xiao et al. reported that all of the MAPK members, including p38/ERK/JNK, are required for apoptotic Jurkat cells up-regulation of TGF-beta production
19. SP1 (Transcription factor Sp1) increases the expression of TGFB1 by transcriptional regulation.
  Evidence (PMID 23936544; Mus musculus, NIH-3T3 cell): MAPKs have cis-acting regulatory elements in the mouse-TGF promoter region, which respond to various transcription factors, including specificity protein-1 and activating protein 1. Thus, it is possible that apoptotic cell-induced TGF-β mRNA expression is mediated through activation of these transcription factors via MAPK signaling. Xiao et al. reported that all of the MAPK members, including p38/ERK/JNK, are required for apoptotic Jurkat cells up-regulation of TGF-β production
20. STAT3 (Signal transducer and activator of transcription 3) up-regulates TGFB1 by transcriptional regulation (indirect).
  Evidence (PMID 22378047; Homo sapiens, macrophage): IL-10 activates STAT3-mediated expression of genes (Il10, Tgfb1, Mrc1) associated with an M2-like phenotype
21. PRKAA1 (5'-AMP-activated protein kinase catalytic subunit alpha-1) down-regulates TGFB1 (indirect).
  Evidence (PMID 23324179; Homo sapiens, muscle): Amp-activated protein kinase inhibits tgf-__-, angiotensin ii-, aldosterone-, high glucose-, and albumin-induced epithelial-mesenchymal transition.
22. TDGF1 (Protein Cripto) down-regulates the activity of TGFB1 by binding.
  Evidence (PMID 17030617; Homo sapiens): Ere, we provide evidence supporting a novel mechanism in which Cripto inhibits the tumor suppressor function of TGF-beta. Cripto bound TGF-beta and reduced the association of TGF-beta with its type I receptor, TbetaRI.